Organism: Lactobacillus acidophilus (strain ATCC 700396 / NCK56 / N2 / NCFM)

Member: Elongation factor P 1, gene efp1 (LBA1668), UniProt Q5FIJ4
  Location: Cytoplasm
  Function: Involved in peptide bond synthesis. Stimulates efficient translation and peptide-bond synthesis on native or reconstituted 70S ribosomes in vitro. Probably functions indirectly by altering the affinity of the ribosome for aminoacyl-tRNA, thus increasing their reactivity as acceptors for peptidyl transferase.
  Evidence for the pathway: by sequence model
Member: Elongation factor P 2, gene efp2 (LBA1335), UniProt Q5FJG2
  Location: Cytoplasm
  Function: Involved in peptide bond synthesis. Stimulates efficient translation and peptide-bond synthesis on native or reconstituted 70S ribosomes in vitro. Probably functions indirectly by altering the affinity of the ribosome for aminoacyl-tRNA, thus increasing their reactivity as acceptors for peptidyl transferase.
  Evidence for the pathway: by sequence model

Pathway: polypeptide chain elongation (protein biosynthesis) in Lactobacillus acidophilus (strain ATCC 700396 / NCK56 / N2 / NCFM).
